Curated chemical-gene interactions, Comparative Toxicogenomics Database
Organism: Canis lupus familiaris

Effects on cell and tissue processes:
- [Phenylephrine co-treated with the compound] results in increased regulation of blood pressure, in Arteries (PMID 21117990)

Compound: Scopolamine (MeSH D012601)
